# GTP-binding protein Rit1 (gene RIT1, UniProt Q92963, HMDBP08559, locus 1q22); also called Ras-like protein expressed in many tissues, Ras-like without CAAX protein 1

Organism: Homo sapiens
EC: 3.6.5.2
Location: Cell membrane
General function: Involved in GTP binding
Specific function: Plays a crucial role in coupling NGF stimulation to the activation of both EPHB2 and MAPK14 signaling pathways and in NGF- dependent neuronal differentiation
Domains: Ras (PF00071)

## Associated metabolites
Guanosine triphosphate; Guanosine diphosphate; Guanosine monophosphate

## Gene Ontology
Component: cell part; intracellular; membrane
Function: hydrolase activity, acting on acid anhydrides, in phosphorus-containing anhydrides; gtpase activity; gtp binding; guanyl ribonucleotide binding; guanyl nucleotide binding; nucleoside-triphosphatase activity; purine nucleotide binding; pyrophosphatase activity; binding; hydrolase activity, acting on acid anhydrides; hydrolase activity; catalytic activity; nucleotide binding
Process: signal transduction; regulation of cellular process; regulation of biological process; biological regulation; intracellular signal transduction; small gtpase mediated signal transduction

## References
PMID 8824319, PMID 8918462, PMID 10545207, PMID 15632082